# CLSTN1
Organism: Homo sapiens
Protein name: Calsyntenin-1

Ligands in cell-cell communication lists:
1. FBN1 (Fibrillin-1): listed by NicheNet v1; predicted
2. NRXN1 (Neurexin-1): listed by CellChatDB v2; NRXN signalling; cell-cell contact; PMID 32434929
3. NRXN2 (Neurexin-2): listed by CellChatDB v2; NRXN signalling; cell-cell contact; PMID 32434929
4. NRXN3 (Neurexin-3): listed by CellChatDB v2; NRXN signalling; cell-cell contact; PMID 32434929